ALZHEIMER DISEASE, PROTECTION AGAINST
Organism: Homo sapiens
Source: DisGeNet, disease

Members (2):
APP, SORL1